The crosstalk between the NOTCH and AKT pathways at the molecular and cellular levels
Crosstalk between NOTCH and AKT signaling during murine megakaryocyte lineage specification. Melanie G. Cornejo, et al. Blood. 2011 Aug 4;118(5):1264-1273. PMC3152494, Figure 7

Schematic representation of the crosstalk between the NOTCH and AKT pathways at the molecular and cellular levels. (A) Scheme of the molecular pathways. NOTCH pathway activation inhibits PTEN expression leading to AKT activation, FOXO phosphorylation, and enhanced RBPJ-mediated transcription. We hypothesize that this regulatory loop links cytokine receptor signaling and RBPJ-mediated transcription. (B) Scheme of the megakaryocyte lineage development pathways. Our results support the hypothesis that megakaryocyte can develop from immature hematopoietic cells through a NOTCH-induced AKT-independent pathway. Megakaryocyte can also develop from committed myeloid progenitor through an AKT-dependent pathway that is activated by cytokine receptor activation (eg, MPL) and may also be stimulated by the NOTCH signaling.

Possible Homo sapiens genes, matched automatically to the figure's text: MPL, TPO, PTEN
